EC 1.14.14.97: methyltetrahydroprotoberberine 14-monooxygenase

Reaction catalysed:
- (S)-cis-N-methylcanadine + reduced [NADPH--hemoprotein reductase] + O2 = allocryptopine + oxidized [NADPH--hemoprotein reductase] + H2O + 2 H(+)
- (S)-cis-N-methylstylopine + reduced [NADPH--hemoprotein reductase] + O2 = protopine + oxidized [NADPH--hemoprotein reductase] + H2O + 2 H(+)
Other names: (S)-cis-N-methyltetrahydroprotoberberine-14-hydroxylase; CYP82N4; methyltetrahydroprotoberberine 14-hydroxylase
Comments:
- A cytochrome P450 (heme-thiolate) protein involved in the biosynthesis of isoquinoline alkaloids in plants.
- It also hydroxylates (S)-cis-N-methyltetrahydrothalifendine, and (S)-cis-N-methyltetrahydropalmatine.
- Formerly EC 1.14.13.37.
Class: Oxidoreductases (EC 1.-.-.-) > Acting on paired donors, with incorporation or reduction of molecular oxygen. The oxygen incorporated need not be derived from O2 (EC 1.14.-.-) > With reduced flavin or flavoprotein as one donor, and incorporation of one atom of oxygen (EC 1.14.14.-)
Rhea reactions: (S)-cis-N-methylcanadine + reduced [NADPH--hemoprotein reductase] + O2 = allocryptopine + oxidized [NADPH--hemoprotein reductase] + H2O + 2 H(+) (RHEA:23684); (S)-cis-N-methylstylopine + reduced [NADPH--hemoprotein reductase] + O2 = protopine + oxidized [NADPH--hemoprotein reductase] + H2O + 2 H(+) (RHEA:76035); (S)-cis-N-methyltetrahydrothalifendine + reduced [NADPH--hemoprotein reductase] + O2 = 7-hydroxy-8-methoxy-11-methyl-17,19-dioxa-11-azatetracyclo[12.7.0.0(4,9).0(16,20)]henicosa-1(21),4(9),5,7,14,16(20)-hexaen-2-one + oxidized [NADPH--hemoprotein reductase] + H2O + 2 H(+) (RHEA:76039); (S)-cis-N-methyltetrahydropalmatine + reduced [NADPH--hemoprotein reductase] + O2 = muramine + oxidized [NADPH--hemoprotein reductase] + H2O + 2 H(+) (RHEA:76043)
Cofactors recorded on its proteins: heme (1)
Pathways recorded on its proteins:
- Alkaloid biosynthesis (1)

Swiss-Prot proteins (1 in 1 organisms):
- Papaver somniferum (Opium poppy): CYP82N4 (L7X3S1)
